MNXR204395: reaction in the MetaNetX namespace

Reaction: S-adenosyl-L-homocysteine + Protein N6,N6,N6-trimethyl-L-lysine = S-adenosyl-L-methionine + Ne,Ne dimethyllysine
Not balanced or not checked.
Compounds:
- S-adenosyl-L-homocysteine (MNXM1102167; chebi:57856), C14H20N6O5S, charge 0, SMILES NC1=NC=NC2=C1N=CN2[C@@H]1O[C@H](CSCC[C@H]([NH3+])C(=O)[O-])[C@@H](O)[C@H]1O
- Protein N6,N6,N6-trimethyl-L-lysine (MNXM1563863; vmhM:Ntmelys), C10H20N3O2*2, charge 1, SMILES [*]NC(=O)[C@H](CCCC[N+](C)(C)C)NC([*])=O
- S-adenosyl-L-methionine (MNXM1363767; chebi:59789), C15H23N6O5S, charge 1, SMILES C[S+](CC[C@H]([NH3+])C(=O)[O-])C[C@H]1O[C@@H](N2C=NC3=C2N=CN=C3N)[C@H](O)[C@@H]1O
- Ne,Ne dimethyllysine (MNXM1370608; chebi:172425), C8H18N2O2, charge 0, SMILES CN(C)CCCCC(N)C(=O)O

The same reaction in each source database:
- VMH CCLYSMT: S-Adenosyl-L-methionine + Protein N6,N6-dimethyl-L-lysine => S-Adenosyl-L-homocysteine + Protein N6,N6,N6-trimethyl-L-lysine
- VMH HMR_6977: S-Adenosyl-L-methionine + Protein N6,N6-dimethyl-L-lysine => S-Adenosyl-L-homocysteine + Protein N6,N6,N6-trimethyl-L-lysine
- VMH LYSMTF3n: S-Adenosyl-L-methionine + Protein N6,N6-dimethyl-L-lysine => S-Adenosyl-L-homocysteine + Protein N6,N6,N6-trimethyl-L-lysine
